Organism: Homo sapiens

Regulation collected from pathway and interaction resources:
- AR (Androgen receptor) regulates transcription of [this gene product] [HTRIdb; PMID 20610535]
- Binding partners, no direction known: ELOC [HINT, IntAct, Lit-BM-17; PMID 15601820, 19159283, 33961781, 21199876]; PAWR [ELM, HINT, LMPID; PMID 20561531, 33961781]

Intercellular roles and location: intracellular

Target: SPSB4
Identifier: Q96A44
Protein name: SPRY domain-containing SOCS box protein 4